Protein: IDH2 (isocitrate dehydrogenase (NADP(+)) 2)
Species: Homo sapiens
Database: PhosphoSitePlus regulatory sites
Protein type: Carbohydrate Metabolism - citrate (TCA) cycle; EC 1.1.1.42; Mitochondrial; Other Amino Acids Metabolism - glutathione; Oxidoreductase
UniProt: P48735

Modified sites with a known effect (6):
- K106 acetylation: DSALATQkYSVAVKC | domain Iso_dh | function: enzymatic activity, inhibited | note: oncometabolite 2-hydroxyglutarate (2HG) production | PMID 32457458
- Y107 phosphorylation: SALATQKySVAVKCA | domain Iso_dh | function: intracellular localization | note: enhances ACAT1 recruitment | PMID 34289383
- K166 acetylation: RLVPGWTkPITIGRH | domain Iso_dh | function: enzymatic activity, inhibited | note: oncometabolite 2-hydroxyglutarate (2HG) production | PMID 32457458
- R353 dimethylation: AAHGTVTrHYREHQK | function: enzymatic activity, induced | process: cell growth, induced | protein binding: IDH2 (induced) | note: IDH2 enhances B cell proliferation and antibody secretion ; PRMT1 promotes the dimerization of IDH2 | PMID 37735873
- K384 acetylation: RGLEHRGkLDGNQDL | domain Iso_dh | function: enzymatic activity, inhibited | note: oncometabolite 2-hydroxyglutarate (2HG) production | PMID 32457458
- K413 acetylation: VESGAMTkDLAGCIH | domain Iso_dh | function: molecular association, regulation; enzymatic activity, inhibited | process: carcinogenesis, induced; cell growth, induced | protein binding: IDH2 (disrupted) | note: inhibits substrate (alpha -KG) and co-factor (NADPH) binding: 2-HG for transformation and but not high levels for cytotoxicity ; alters mitochondrial metabolism- increases cellular ROS and glycolysis, decreases IDH2 dimerization | PMID 26631723; 28536275; 32457458; 34289383
